Procaterol
Rattus norvegicus, Comparative Toxicogenomics Database, MeSH D017265

Procaterol results in increased expression of mRNA:
- Il1b (PMID 9387890)
